MNXR206799: reaction in the MetaNetX namespace

Reaction: rosuvastatin-5S-lactone [side 1] + H(+) [side 2] + ADP [side 2] + phosphate [side 2] = rosuvastatin-5S-lactone [side 2] + ATP [side 2] + H2O [side 2]
Mass and charge balanced. Transport between compartments.
Compounds:
- rosuvastatin-5S-lactone (MNXM1583047; vmhM:rsvlac), C44H52CaF2N6O10S2, charge 2, SMILES CC(C)C1=C(C=CC2CC(O)CC(=O)O2)C(C2=CC=C(F)C=C2)=NC(N(C)S(C)(=O)=O)=N1.CC(C)C1=C(C=CC2CC(O)CC(=O)O2)C(C2=CC=C(F)C=C2)=NC(N(C)S(C)(=O)=O)=N1.[Ca+2]
- H(+) (MNXM1; mnx:PROTON), H, charge 1, SMILES [H+]
- ADP (MNXM40333; chebi:456216), C10H12N5O10P2, charge -3, SMILES NC1=NC=NC2=C1N=CN2[C@@H]1O[C@H](COP(=O)([O-])OP(=O)([O-])[O-])[C@@H](O)[C@H]1O
- phosphate (MNXM9; chebi:43474), HO4P, charge -2, SMILES [H]OP(=O)([O-])[O-]
- ATP (MNXM3; chebi:30616), C10H12N5O13P3, charge -4, SMILES NC1=NC=NC2=C1N=CN2[C@@H]1O[C@H](COP(=O)([O-])OP(=O)([O-])OP(=O)([O-])[O-])[C@@H](O)[C@H]1O
- H2O (WATER; mnx:WATER), H2O, charge 0, SMILES [H]O[H]

The same reaction in each source database:
- VMH RSVLACteb: Water [cytosol] + ATP [cytosol] + rosuvastatin-5S-lactone [cytosol] => h [cytosol] + ADP [cytosol] + hydrogenphosphate [cytosol] + rosuvastatin-5S-lactone [extracellular]
